Ubiquinone biosynthesis in Salmonella newport (strain SL254)

Class: Cofactor biosynthesis

Member: 4-hydroxybenzoate octaprenyltransferase, gene ubiA (SNSL254_A4577), UniProt B4T1S9, EC 2.5.1.39
  all-trans-octaprenyl diphosphate + 4-hydroxybenzoate = 4-hydroxy-3-(all-trans-octaprenyl)benzoate + diphosphate [RHEA:27782]
  Cofactors: Mg(2+)
  Location: Cell inner membrane; Multi-pass membrane protein
  Evidence for the pathway: by sequence model
Member: Chorismate pyruvate-lyase, gene ubiC (SNSL254_A4576), UniProt B4T1S8, EC 4.1.3.40
  chorismate = 4-hydroxybenzoate + pyruvate [RHEA:16505]
  Location: Cytoplasm
  Function: Removes the pyruvyl group from chorismate, with concomitant aromatization of the ring, to provide 4-hydroxybenzoate (4HB) for the ubiquinone pathway.
  Evidence for the pathway: by sequence model
Member: Ubiquinone/menaquinone biosynthesis C-methyltransferase UbiE, gene ubiE (SNSL254_A4250), UniProt B4SZ73, EC 2.1.1.163, 2.1.1.201
  a 2-demethylmenaquinol + S-adenosyl-L-methionine = a menaquinol + S-adenosyl-L-homocysteine + H(+) [RHEA:42640]
  a 2-methoxy-6-(all-trans-polyprenyl)benzene-1,4-diol + S-adenosyl-L-methionine = a 5-methoxy-2-methyl-3-(all-trans-polyprenyl)benzene-1,4-diol + S-adenosyl-L-homocysteine + H(+) [RHEA:28286]
  Evidence for the pathway: by sequence model
Member: Ubiquinone biosynthesis O-methyltransferase, gene ubiG (SNSL254_A2461), UniProt B4SYU8, EC 2.1.1.222, 2.1.1.64
  a 3-demethylubiquinol + S-adenosyl-L-methionine = a ubiquinol + S-adenosyl-L-homocysteine + H(+) [RHEA:44380]
  a 3-(all-trans-polyprenyl)benzene-1,2-diol + S-adenosyl-L-methionine = a 2-methoxy-6-(all-trans-polyprenyl)phenol + S-adenosyl-L-homocysteine + H(+) [RHEA:31411]
  Function: O-methyltransferase that catalyzes the 2 O-methylation steps in the ubiquinone biosynthetic pathway.
  Evidence for the pathway: by sequence model
Regulator: Probable protein kinase UbiB, gene ubiB (SNSL254_A4252), UniProt B4SZ75, EC 2.7.-.-
  Location: Cell inner membrane; Multi-pass membrane protein
  Function: Is probably a protein kinase regulator of UbiI activity which is involved in aerobic coenzyme Q (ubiquinone) biosynthesis.
